DBI (Homo sapiens): relations recorded in Recon X
Pathway Commons derived these pairs by rule from the database's reactions. Any PMIDs belong to those reactions, and may not test the pair.

DBI catalyses a step that follows the step catalysed by ACAA2 [PMID 8001684, 11859412, 16908521, 20195903, 20490924, 20511713]; ACADM [PMID 1730577, 1912723, 7318031, 8001684, 11013134, 11859412 and 4 more]; ACADSB [PMID 8001684, 11013134, 11859412, 16908521, 20511713]; ACADVL [PMID 8001684, 9510849, 11427448, 11751554, 11859412, 16908521 and 2 more]; ACSL5 [PMID 8001684, 11859412, 15060085, 16908521, 20511713]; BCKDHA [PMID 1429740, 2914958, 8001684, 11859412, 16908521, 20511713]; BCKDHB [PMID 1429740, 2914958, 8001684, 11859412, 16908521, 20511713]; CPT1A [PMID 44, 7977144, 8001684, 8930414, 11859412, 14518824 and 6 more]; CPT1B [PMID 44, 7977144, 8001684, 8930414, 11859412, 14518824 and 6 more]; CPT1C [PMID 44, 7977144, 8001684, 8930414, 11859412, 14518824 and 6 more]; CPT2 [PMID 44, 7977144, 8001684, 8930414, 11859412, 14518824 and 6 more]; DBT [PMID 1429740, 2914958, 8001684, 11859412, 16908521, 20511713]; DLD [PMID 1429740, 2914958, 8001684, 11859412, 16908521, 20511713]; DLST [PMID 8001684, 11859412, 16908521, 20511713]; ECHS1 [PMID 1730577, 1912723, 7318031, 8001684, 9073515, 11859412 and 4 more]; ENTPD1 [PMID 3081514, 8001684, 11859412, 16908521, 20511713]; ENTPD3 [PMID 3081514, 8001684, 11859412, 16908521, 20511713]; ENTPD8 [PMID 3081514, 8001684, 11859412, 16908521, 20511713]; GLYAT [PMID 3707752, 8001684, 11859412, 16908521, 20511713]; HADH [PMID 8001684, 11859412, 16908521, 20195903, 20490924, 20511713]; HADHB [PMID 8001684, 9073515, 11859412, 16908521, 20511713]; LEFTY1 [PMID 3597357, 8001684, 9214289, 11859412, 16908521, 20511713]; MCCC1 [PMID 7059658, 8001684, 11859412, 16908521, 20511713]; MCCC2 [PMID 7059658, 8001684, 11859412, 16908521, 20511713]; OGDH [PMID 8001684, 11859412, 16908521, 20511713].
DBI catalyses a step that follows the step catalysed by PDHX [PMID 8001684, 11859412, 16908521, 20511713]; PYCR1 [PMID 3597357, 8001684, 9214289, 11859412, 16908521, 20511713]; PYCR2 [PMID 3597357, 8001684, 9214289, 11859412, 16908521, 20511713]; PYCR3 [PMID 3597357, 8001684, 9214289, 11859412, 16908521, 20511713].
DBI catalyses a step that precedes the step catalysed by ACAA1 [PMID 8001684, 9827430, 11859412, 15060085, 16908521, 20511713]; ACOX1 [PMID 8001684, 9827430, 11859412, 15060085, 16908521, 20511713]; CPT1A [PMID 44, 7977144, 8001684, 8214594, 8491807, 8496747 and 11 more]; CPT1B [PMID 44, 7977144, 8001684, 8214594, 8491807, 8496747 and 11 more]; CPT1C [PMID 44, 7977144, 8001684, 8214594, 8491807, 8496747 and 11 more]; CPT2 [PMID 44, 7977144, 8001684, 8214594, 8491807, 8496747 and 11 more]; ECHS1 [PMID 8001684, 9073515, 11859412, 16908521, 20511713]; ENTPD1 [PMID 3081514, 8001684, 11859412, 16908521, 20511713]; ENTPD3 [PMID 3081514, 8001684, 11859412, 16908521, 20511713]; ENTPD8 [PMID 3081514, 8001684, 11859412, 16908521, 20511713]; GCDH [PMID 8001684, 11859412, 16908521, 20511713]; HADHB [PMID 8001684, 9073515, 11859412, 16908521, 20511713]; HSD17B4 [PMID 8001684, 9827430, 11859412, 15060085, 16908521, 20511713]; MCCC1 [PMID 7059658, 8001684, 11859412, 16908521, 20511713]; MCCC2 [PMID 7059658, 8001684, 11859412, 16908521, 20511713]; TUBA8 [PMID 8001684, 9827430, 11859412, 15060085, 16908521, 20511713].
DBI controls transport of the chemical (R)-3-hydroxybutanoyl-CoA(4-) [PMID 8001684, 11859412, 16908521, 20511713]; (S)-3-hydroxydecanoyl-CoA [PMID 8001684, 11859412, 16908521, 20511713]; (S)-3-hydroxylauroyl-CoA [PMID 8001684, 11859412, 16908521, 20511713]; (S)-3-hydroxyoctadecanoyl-CoA [PMID 8001684, 11859412, 16908521, 20511713]; (S)-3-hydroxypalmitoyl-CoA [PMID 8001684, 11859412, 16908521, 20511713]; (S)-3-hydroxytetradecanoyl-CoA [PMID 8001684, 11859412, 16908521, 20511713]; 2-methylcrotonoyl-CoA(4-) [PMID 8001684, 11859412, 16908521, 20511713]; 3-hydroxyisovaleryl-CoA [PMID 8001684, 11859412, 16908521, 20511713]; glutaryl-CoA(5-) [PMID 8001684, 11859412, 16908521, 20511713]; isovaleryl-CoA(4-) [PMID 8001684, 11859412, 16908521, 20511713].